CAV1
Type: protein
Organism: Homo sapiens
Identifier: Q03135
Protein name: Caveolin-1

Targets:
- CAV1 up-regulates LRP6 by binding. PMID 16890161
- CAV1 down-regulates the activity of SLC1A1 by binding. PMID 26690923
- CAV1 down-regulates the activity of SLC1A2 by binding. PMID 26690923
- CAV1 down-regulates the activity of SLC1A3 by binding. PMID 26690923
- CAV1 down-regulates the activity of SLC1A6 by binding. PMID 26690923
- CAV1 up-regulates the quantity of ANXA3 by relocalization (indirect). PMID 26095609
- CAV1 up-regulates the quantity of Fatty acid (stimulus) by relocalization. PMID 28457600
- CAV1 up-regulates the activity of HMGA1 by relocalization. PMID 22706202